Pathway: L-leucine biosynthesis
Organism: Phanerodontia chrysosporium (White-rot fungus) (Sporotrichum pruinosum)

Class: Amino-acid biosynthesis

Sub-pathway: L-leucine from 3-methyl-2-oxobutanoate
Step 3 of 4: 3-isopropylmalate dehydrogenase, gene LEU2, UniProt O59930, EC 1.1.1.85
  (2R,3S)-3-isopropylmalate + NAD(+) = 4-methyl-2-oxopentanoate + CO2 + NADH [RHEA:32271]
  Cofactors: Mg(2+), Mn(2+)
  Location: Cytoplasm
  Function: Catalyzes the oxidation of 3-carboxy-2-hydroxy-4-methylpentanoate (3-isopropylmalate) to 3-carboxy-4-methyl-2-oxopentanoate. The product decarboxylates to 4-methyl-2 oxopentanoate.
